L-serine biosynthesis in Escherichia coli O81 (strain ED1a)

Class: Amino-acid biosynthesis

Sub-pathway: L-serine from 3-phospho-D-glycerate
Step 2 of 3: Phosphoserine aminotransferase, gene serC (ECED1_0934), UniProt B7MS22, EC 2.6.1.52
  O-phospho-L-serine + 2-oxoglutarate = 3-phosphooxypyruvate + L-glutamate [RHEA:14329]
  4-(phosphooxy)-L-threonine + 2-oxoglutarate = (R)-3-hydroxy-2-oxo-4-phosphooxybutanoate + L-glutamate [RHEA:16573]
  Cofactors: pyridoxal 5'-phosphate
  Location: Cytoplasm
  Evidence for the pathway: by sequence model
